Organism: Bos taurus
Type: enzyme
General function: Inorganic ion transport and metabolism

Associated metabolites:
Potassium

Protein: Voltage-gated potassium channel KCNC1 (gene KCNC1, UniProt Q5BN36, BMDBP02652)